Curated chemical-gene interactions, Comparative Toxicogenomics Database
Organism: Caenorhabditis elegans

Effects on cell and tissue processes:
- the compound affects developmental process (PMID 31755144)
- the compound results in increased positive regulation of reactive oxygen species biosynthetic process (PMID 31755144)
- the compound results in decreased sensitization, in Dopaminergic Neurons (PMID 31755144)

Compound: 1-(3,4-methylenedioxybenzyl)piperazine (MeSH C000614532)
